Pathway figure: Advancing the Potential of Polyscias fruticosa as a Source of Bioactive Compounds: Biotechnological and Pharmacological Perspectives
Paper: Advancing the Potential of Polyscias fruticosa as a Source of Bioactive Compounds: Biotechnological and Pharmacological Perspectives. Anita A. Śliwińska, et al. Molecules. 2025 Sep;30(17). PMC12430459, F3

Caption: Proposed biosynthetic pathway of triterpenoid saponins in Polyscias fruticosa
